# mRNA decay complex (UPF1, UPF2, UPF3B, DCP2, XRN1, XRN2, EXOSC2, EXOSC4, EXOSC10, PARN)

Organism: Homo sapiens
Source: CORUM
Purification: coimmunoprecipitation
Reference: PMID 14527413

From experiments, it is concluded that nonsense-mediated mRNA decay (NMD) in mammalian cells degrades mRNAs from both 5' and 3' ends by recruiting decapping and 5'-->3' exonuclease activities as well as deadenylating and 3'-->5' exonuclease activities. All these activities are present within the mRNA decay complex.

Subunits (10):
- DCP2 (decapping mRNA 2): m7GpppN-mRNA hydrolase
- EXOSC10 (exosome component 10): Exosome complex component 10
- EXOSC2 (exosome component 2): Exosome complex component RRP4
- EXOSC4 (exosome component 4): Exosome complex component RRP41
- PARN (poly(A)-specific ribonuclease): Poly(A)-specific ribonuclease PARN
- UPF1 (UPF1 RNA helicase and ATPase): Regulator of nonsense transcripts 1
- UPF2 (UPF2 regulator of nonsense mediated mRNA decay): Regulator of nonsense transcripts 2
- UPF3B (UPF3B regulator of nonsense mediated mRNA decay): Regulator of nonsense transcripts 3B
- XRN1 (5'-3' exoribonuclease 1): 5'-3' exoribonuclease 1
- XRN2 (5'-3' exoribonuclease 2): 5'-3' exoribonuclease 2

Functions: RNA binding; nucleus; cytoplasm; RNA catabolic process
